Formylisoglutamine (cpd16473) in ModelSEED biochemistry

formula C6H9N2O4, charge -1, mass 173.0; SMILES NC(=O)[C@H](CCC(=O)[O-])NC=O; InChIKey WLTXUKAQFBTJKS-BYPYZUCNSA-M

Synonyms: DL-Formylisoglutamine; formyl-L-isoglutamine; formyl-isoglutamine

KEGG C16674; MetaCyc FORMYL-ISOGLUTAMINE

Formed in:
- H2O + 4-Imidazolone-5-propanoate => Formylisoglutamine (rxn11596)
- Isoglutamine => H2O + Formylisoglutamine (rxn11630)
Consumed in:
- H2O + Formylisoglutamine => Formate + L-isoglutamine (rxn24322)